Landscape of Genetic Mutations in Appendiceal Cancers
Landscape of Genetic Mutations in Appendiceal Cancers. Marian Constantin, et al. Cancers (Basel). 2023 Jul;15(14). PMC10377024, F2

The signaling pathways important in cancer (adapted from KEGG Pathways, 2020 [14])

Text mining of the figure suggests these Homo sapiens genes: ATM, TP53, ATR, TGFBR1, CDKN1A, TGFBR2, SMAD2, SMAD3, SMAD4, NOTCH1, NOTCH3, NOTCH4, HEY, PTEN, TGFA, EGFR, EGF, HRAS, GRB2, KRAS, BRAF, MYC, FLT3, PLCG2, HGF, RALGDS, RHO, GNA11, GNAS, GSK3B, APC, CTNNB1, LRP5, LRP6
